Organism: Halobacterium salinarum (strain ATCC 700922 / JCM 11081 / NRC-1) (Halobacterium halobium)

Member: Bifunctional protein FolD, gene folD (VNG_1416G), UniProt Q9HPY4, EC 1.5.1.5, 3.5.4.9
  (6R)-5,10-methylene-5,6,7,8-tetrahydrofolate + NADP(+) = (6R)-5,10-methenyltetrahydrofolate + NADPH [RHEA:22812]
  (6R)-5,10-methenyltetrahydrofolate + H2O = (6R)-10-formyltetrahydrofolate + H(+) [RHEA:23700]
  Function: Catalyzes the oxidation of 5,10-methylenetetrahydrofolate to 5,10-methenyltetrahydrofolate and then the hydrolysis of 5,10-methenyltetrahydrofolate to 10-formyltetrahydrofolate.
  Evidence for the pathway: by sequence model
Member: Serine hydroxymethyltransferase, gene glyA (VNG_1414G), UniProt Q9HPY5, EC 2.1.2.1
  (6R)-5,10-methylene-5,6,7,8-tetrahydrofolate + glycine + H2O = (6S)-5,6,7,8-tetrahydrofolate + L-serine [RHEA:15481]
  Cofactors: pyridoxal 5'-phosphate
  Location: Cytoplasm
  Evidence for the pathway: by sequence model

Pathway: tetrahydrofolate interconversion (one-carbon metabolism) in Halobacterium salinarum (strain ATCC 700922 / JCM 11081 / NRC-1) (Halobacterium halobium).
